Organism: Homo sapiens

Regulation collected from pathway and interaction resources:
- Signalling regulators without a cited paper, each activates [this gene product]: FOXA1 [Wang]
- Signalling regulators without a cited paper, each inhibits [this gene product]: FOXA2 [Wang]
- CEBPA (CCAAT/enhancer-binding protein alpha) induces transcription of [this gene product] [ExTRI, NTNU.Curated, TFactS, DoRothEA confidence D; PMID 10745028, 11193754, 11193765, 12161423]
- FOXP2 (Forkhead box protein P2) represses transcription of [this gene product] [ExTRI, GOA; PMID 11358962, 14701752, 20553735]
- NKX2-1 (Homeobox protein Nkx-2.1) induces transcription of [this gene product] [ExTRI, TFactS; PMID 12161423, 15576401, 20553735]
- FOXA1 (Hepatocyte nuclear factor 3-alpha) induces transcription of [this gene product] [ExTRI, NTNU.Curated, TFe, DoRothEA confidence A; PMID 7755566, 9545321]
- FOXJ1 (Forkhead box protein J1) induces transcription of [this gene product] [ExTRI, GEREDB, NTNU.Curated; PMID 9096351, 9545321]
- FOXM1 (Forkhead box protein M1) induces transcription of [this gene product] [ExTRI, NTNU.Curated; PMID 22885335, 8216221]
- AR (Androgen receptor) regulates transcription of [this gene product] [HTRIdb; PMID 20610535]
- FOXF1 (Forkhead box protein F1) induces transcription of [this gene product] [GOA; PMID 8626802]
- FOXP1 (Forkhead box protein P1) represses transcription of [this gene product] [ExTRI, GOA; PMID 11358962]
- FOXP3 (Forkhead box protein P3) regulates transcription of [this gene product] [HTRIdb; PMID 20554955]
- SOX2 (Transcription factor SOX-2) induces transcription of [this gene product] [TFactS; PMID 20011520]
- YY1 (Transcriptional repressor protein YY1) induces transcription of [this gene product] [ExTRI, NTNU.Curated; PMID 8887668]
- Transcription factors without a cited paper, each induces transcription of [this gene product]: JUN [RegNetwork, TFactS, TRED, DoRothEA confidence D]
- Binding partners, no direction known: FN1 [HPRD, IntAct, Lit-BM-17, SPIKE; PMID 10470078, 18243143]; TRIM32 [HuRI, IntAct; PMID 21516116, 25416956, 31515488, 32296183]

Intercellular roles and location: ecm, extracellular, intracellular, ligand, ligand regulator, secreted

Target: SCGB1A1
Identifier: P11684
Protein name: Uteroglobin